Pathway: AMP biosynthesis via salvage pathway
Organism: Crocosphaera subtropica (strain ATCC 51142 / BH68) (Cyanothece sp. (strain ATCC 51142))

Class: Purine metabolism

Sub-pathway: AMP from adenine
Step 1 of 1: Adenine phosphoribosyltransferase, gene apt (cce_2298), UniProt B1WQD7, EC 2.4.2.7
  AMP + diphosphate = 5-phospho-alpha-D-ribose 1-diphosphate + adenine [RHEA:16609]
  Location: Cytoplasm
  Evidence for the pathway: by sequence model
